# TLE3 (TLE family member 3, transcriptional corepressor)

Organism: Homo sapiens
Source: CollecTRI2
Regulator class: transcription cofactor
Content: signed links from curated resources and from text mining of abstracts (ExTRI2); counts in brackets are statements of an increase or a decrease

Activated targets (4):
- CDKN1A (cyclin dependent kinase inhibitor 1A): ExTRI2; PMID 27669982
- CDKN1B (cyclin dependent kinase inhibitor 1B): ExTRI2; PMID 27669982
- SLC2A2 (solute carrier family 2 member 2): ExTRI2; PMID 24487024
- ZEB1 (zinc finger E-box binding homeobox 1): ExTRI2; PMID 37392376

Repressed targets (28):
- ARX (aristaless related homeobox): ExTRI2; PMID 24487024
- CD4 (CD4 molecule): ExTRI2 (1 up, 1 down); PMID 30045946
- CDH1 (cadherin 1): ExTRI2; PMID 22434868
- EBF2 (EBF transcription factor 2): ExTRI2; PMID 31123067
- FOXA1 (forkhead box A1): ExTRI2; PMID 33658226
- FOXP3 (forkhead box P3): ExTRI2; PMID 30045946
- GCG (glucagon): ExTRI2; PMID 24487024
- HESX1 (HESX homeobox 1): ExTRI2; PMID 20181723
- KLF2 (KLF transcription factor 2): ExTRI2; PMID 34551306
- MIR200C (microRNA 200c): ExTRI2; PMID 37392376
- MMP9 (matrix metallopeptidase 9): ExTRI2; PMID 36801171
- MYB (MYB proto-oncogene, transcription factor): ExTRI2; PMID 34551306
- MYC (MYC proto-oncogene, bHLH transcription factor): ExTRI2; PMID 34551306
- MYOD1 (myogenic differentiation 1): ExTRI2 (0 up, 2 down); PMID 28607151
- NANOG (Nanog homeobox): ExTRI2 (0 up, 2 down); PMID 24803390
- NR3C1 (nuclear receptor subfamily 3 group C member 1): ExTRI2 (0 up, 2 down); PMID 38015476, 10554414
- PPARG (peroxisome proliferator activated receptor gamma): ExTRI2; PMID 25249007
- PPP1R15A (protein phosphatase 1 regulatory subunit 15A): ExTRI2; PMID 35318262
- PROP1 (PROP paired-like homeobox 1): ExTRI2 (0 up, 3 down); PMID 20181723
- RELB (RELB proto-oncogene, NF-kB subunit): ExTRI2; PMID 22577344
- RUNX1 (RUNX family transcription factor 1): ExTRI2, TRRUST (0 up, 2 down); PMID 19403666
- RUNX2 (RUNX family transcription factor 2): ExTRI2; PMID 23880346, 24444608
- SOX9 (SRY-box transcription factor 9): ExTRI2 (0 up, 2 down); PMID 36696357
- ST8SIA6 (ST8 alpha-N-acetyl-neuraminide alpha-2,8-sialyltransferase 6): ExTRI2 (0 up, 2 down); PMID 30045946
- TGFB1 (transforming growth factor beta 1): ExTRI2; PMID 36696357
- TGFB2 (transforming growth factor beta 2): ExTRI2; PMID 36696357
- ZBTB7B (zinc finger and BTB domain containing 7B): ExTRI2; PMID 30045946
- ZEB2 (zinc finger E-box binding homeobox 2): ExTRI2; PMID 25779673

Targets with no sign in the literature, given a negative sign by the database's default rules (4):
- ELAVL1 (ELAV like RNA binding protein 1): ExTRI2; PMID 37392376
- MYOG (myogenin): ExTRI2; PMID 37392376
- MYH3 (myosin heavy chain 3): ExTRI2; PMID 37392376
- TFF1 (trefoil factor 1): ExTRI2; PMID 25223786
